perfluorooctane sulfonic acid (part 29 of 39)
Mus musculus, Comparative Toxicogenomics Database, MeSH C076994

- [perfluorooctane sulfonic acid co-treated with Pectins] results in increased expression of S100A11 mRNA (PMID 36331819)
- [perfluorooctane sulfonic acid co-treated with Cellulose] results in increased expression of S100A6 mRNA (PMID 36331819)
- [perfluorooctane sulfonic acid co-treated with Cellulose] results in increased expression of S100A8 mRNA (PMID 36331819)
- [perfluorooctane sulfonic acid co-treated with Pectins] results in increased expression of S100A8 mRNA (PMID 36331819)
- [perfluorooctane sulfonic acid co-treated with Pectins] results in increased expression of S100A9 mRNA (PMID 36331819)
- [perfluorooctane sulfonic acid co-treated with Cellulose] results in decreased expression of S100PBP mRNA (PMID 36331819)
- [perfluorooctane sulfonic acid co-treated with Pectins] results in decreased expression of S100PBP mRNA (PMID 36331819)
- [perfluorooctane sulfonic acid co-treated with Cellulose] results in decreased expression of S1PR1 mRNA (PMID 36331819)
- [perfluorooctane sulfonic acid co-treated with Pectins] results in decreased expression of S1PR1 mRNA (PMID 36331819)
- [perfluorooctane sulfonic acid co-treated with Cellulose] results in decreased expression of S1PR3 mRNA (PMID 36331819)
- [perfluorooctane sulfonic acid co-treated with Cellulose] results in increased expression of S1PR4 mRNA (PMID 36331819)
- [perfluorooctane sulfonic acid co-treated with Cellulose] results in decreased expression of S1PR5 mRNA (PMID 36331819)
- [perfluorooctane sulfonic acid co-treated with Inulin] results in decreased expression of S1PR5 mRNA (PMID 36331819)
- [perfluorooctane sulfonic acid co-treated with Cellulose] results in decreased expression of SAA1 mRNA (PMID 36331819)
- [Dietary Fats co-treated with perfluorooctane sulfonic acid] results in decreased expression of SAA2 mRNA (PMID 33483757)
- [perfluorooctane sulfonic acid co-treated with Cellulose] results in decreased expression of SAA2 mRNA (PMID 36331819)
- [perfluorooctane sulfonic acid co-treated with Pectins] results in decreased expression of SAA3 mRNA (PMID 36331819)
- [perfluorooctane sulfonic acid co-treated with Cellulose] results in decreased expression of SACM1L mRNA (PMID 36331819)
- [perfluorooctane sulfonic acid co-treated with Pectins] results in increased expression of SACS mRNA (PMID 36331819)
- [perfluorooctane sulfonic acid co-treated with Inulin] results in decreased expression of SAFB mRNA (PMID 36331819)
- [perfluorooctane sulfonic acid co-treated with Pectins] results in decreased expression of SAFB mRNA (PMID 36331819)
- [perfluorooctane sulfonic acid co-treated with Cellulose] results in decreased expression of SALL1 mRNA (PMID 36331819)
- [perfluorooctane sulfonic acid co-treated with Inulin] results in decreased expression of SALL1 mRNA (PMID 36331819)
- [perfluorooctane sulfonic acid co-treated with Pectins] results in decreased expression of SALL1 mRNA (PMID 36331819)
- [perfluorooctane sulfonic acid co-treated with Cellulose] results in increased expression of SAMD1 mRNA (PMID 36331819)
- [perfluorooctane sulfonic acid co-treated with Pectins] results in increased expression of SAMD1 mRNA (PMID 36331819)
- [perfluorooctane sulfonic acid co-treated with Cellulose] results in increased expression of SAMD4 mRNA (PMID 36331819)
- [perfluorooctane sulfonic acid co-treated with Cellulose] results in increased expression of SAMD8 mRNA (PMID 36331819)
- [perfluorooctane sulfonic acid co-treated with Inulin] results in decreased expression of SAMD9L mRNA (PMID 36331819)
- [perfluorooctane sulfonic acid co-treated with Pectins] results in decreased expression of SAMHD1 mRNA (PMID 36331819)
- [perfluorooctane sulfonic acid co-treated with Cellulose] results in increased expression of SAMM50 mRNA (PMID 36331819)
- [perfluorooctane sulfonic acid co-treated with Cellulose] results in decreased expression of SAR1A mRNA (PMID 36331819)
- [perfluorooctane sulfonic acid co-treated with Cellulose] results in increased expression of SAR1B mRNA (PMID 36331819)
- [perfluorooctane sulfonic acid co-treated with Inulin] results in increased expression of SAR1B mRNA (PMID 36331819)
- [perfluorooctane sulfonic acid co-treated with Pectins] results in increased expression of SAR1B mRNA (PMID 36331819)
- [perfluorooctane sulfonic acid co-treated with Inulin] results in increased expression of SARAF mRNA (PMID 36331819)
- [perfluorooctane sulfonic acid co-treated with Cellulose] results in decreased expression of SARDH mRNA (PMID 36331819)
- [perfluorooctane sulfonic acid co-treated with Pectins] results in decreased expression of SARDH mRNA (PMID 36331819)
- [perfluorooctane sulfonic acid co-treated with Cellulose] results in increased expression of SARS1 mRNA (PMID 36331819)
- [perfluorooctane sulfonic acid co-treated with Cellulose] results in decreased expression of SART3 mRNA (PMID 36331819)
- [perfluorooctane sulfonic acid co-treated with Pectins] results in decreased expression of SART3 mRNA (PMID 36331819)
- [perfluorooctane sulfonic acid co-treated with Inulin] results in decreased expression of SASS6 mRNA (PMID 36331819)
- [perfluorooctane sulfonic acid co-treated with Pectins] results in decreased expression of SASS6 mRNA (PMID 36331819)
- [perfluorooctane sulfonic acid co-treated with Cellulose] results in increased expression of SAT1 mRNA (PMID 36331819)
- [perfluorooctane sulfonic acid co-treated with Pectins] results in increased expression of SAT1 mRNA (PMID 36331819)
- [perfluorooctane sulfonic acid co-treated with Cellulose] results in decreased expression of SAV1 mRNA (PMID 36331819)
- [perfluorooctane sulfonic acid co-treated with Cellulose] results in increased expression of SBDS mRNA (PMID 36331819)
- [perfluorooctane sulfonic acid co-treated with Inulin] results in increased expression of SBDS mRNA (PMID 36331819)
- [perfluorooctane sulfonic acid co-treated with Pectins] results in increased expression of SBDS mRNA (PMID 36331819)
- [perfluorooctane sulfonic acid co-treated with Inulin] results in increased expression of SBK1 mRNA (PMID 36331819)
- [perfluorooctane sulfonic acid co-treated with Pectins] results in increased expression of SBK1 mRNA (PMID 36331819)
- [perfluorooctane sulfonic acid co-treated with Cellulose] results in decreased expression of SBNO1 mRNA (PMID 36331819)
- [perfluorooctane sulfonic acid co-treated with Cellulose] results in decreased expression of SBNO2 mRNA (PMID 36331819)
- [perfluorooctane sulfonic acid co-treated with Cellulose] results in decreased expression of SCAMP1 mRNA (PMID 36331819)
- [perfluorooctane sulfonic acid co-treated with Cellulose] results in increased expression of SCAMP5 mRNA (PMID 36331819)
- [perfluorooctane sulfonic acid co-treated with Inulin] results in increased expression of SCAMP5 mRNA (PMID 36331819)
- [perfluorooctane sulfonic acid co-treated with Pectins] results in increased expression of SCAMP5 mRNA (PMID 36331819)
- [perfluorooctane sulfonic acid co-treated with Cellulose] results in increased expression of SCAND1 mRNA (PMID 36331819)
- [perfluorooctane sulfonic acid co-treated with Cellulose] results in decreased expression of SCAP mRNA (PMID 36331819)
- [perfluorooctane sulfonic acid co-treated with Pectins] results in decreased expression of SCAP mRNA (PMID 36331819)
- [perfluorooctane sulfonic acid co-treated with Inulin] results in decreased expression of SCARA3 mRNA (PMID 36331819)
- [perfluorooctane sulfonic acid co-treated with Cellulose] results in decreased expression of SCARA5 mRNA (PMID 36331819)
- [perfluorooctane sulfonic acid co-treated with Pectins] results in decreased expression of SCARA5 mRNA (PMID 36331819)
- [perfluorooctane sulfonic acid co-treated with Cellulose] results in decreased expression of SCARB1 mRNA (PMID 36331819)
- [perfluorooctane sulfonic acid co-treated with Inulin] results in decreased expression of SCARB1 mRNA (PMID 36331819)
- [perfluorooctane sulfonic acid co-treated with Pectins] results in decreased expression of SCARB1 mRNA (PMID 36331819)
- [perfluorooctanoic acid co-treated with perfluorooctane sulfonic acid co-treated with ammonium 2,3,3,3-tetrafluoro-2-(heptafluoropropoxy)-propanoate co-treated with perfluorobutanesulfonic acid] results in increased expression of SCARB1 mRNA (PMID 39141488)
- [perfluorooctane sulfonic acid co-treated with Cellulose] results in decreased expression of SCARB2 mRNA (PMID 36331819)
- [perfluorooctane sulfonic acid co-treated with Pectins] results in decreased expression of SCARB2 mRNA (PMID 36331819)
- [perfluorooctane sulfonic acid co-treated with Pectins] results in decreased expression of SCARNA2 mRNA (PMID 36331819)
- [perfluorooctane sulfonic acid co-treated with Inulin] results in increased expression of SCD1 mRNA (PMID 36331819)
- [perfluorooctane sulfonic acid co-treated with Pectins] results in increased expression of SCD1 mRNA (PMID 36331819)
- [perfluorooctane sulfonic acid co-treated with Cellulose] results in increased expression of SCD2 mRNA (PMID 36331819)
- [perfluorooctane sulfonic acid co-treated with Pectins] results in increased expression of SCD2 mRNA (PMID 36331819)
- [perfluorooctane sulfonic acid co-treated with Cellulose] results in increased expression of SCN8A mRNA (PMID 36331819)
- [perfluorooctane sulfonic acid co-treated with Pectins] results in increased expression of SCN8A mRNA (PMID 36331819)
- [perfluorooctane sulfonic acid co-treated with Cellulose] results in decreased expression of SCNN1A mRNA (PMID 36331819)
- [perfluorooctane sulfonic acid co-treated with Pectins] results in decreased expression of SCNN1A mRNA (PMID 36331819)
- [perfluorooctane sulfonic acid co-treated with Cellulose] results in increased expression of SCO1 mRNA (PMID 36331819)
- [perfluorooctane sulfonic acid co-treated with Cellulose] results in decreased expression of SCP2 mRNA (PMID 36331819)
- [perfluorooctane sulfonic acid co-treated with Cellulose] results in decreased expression of SCP2-PS2 mRNA (PMID 36331819)
- [perfluorooctane sulfonic acid co-treated with Cellulose] results in decreased expression of SCRN3 mRNA (PMID 36331819)
- [perfluorooctane sulfonic acid co-treated with Cellulose] results in increased expression of SCT mRNA (PMID 36331819)
- [perfluorooctane sulfonic acid co-treated with Cellulose] results in increased expression of SCUBE1 mRNA (PMID 36331819)
- [perfluorooctane sulfonic acid co-treated with Cellulose] results in decreased expression of SCYL3 mRNA (PMID 36331819)
- [perfluorooctane sulfonic acid co-treated with Inulin] results in decreased expression of SCYL3 mRNA (PMID 36331819)
- [perfluorooctane sulfonic acid co-treated with Cellulose] results in decreased expression of SDC2 mRNA (PMID 36331819)
- [perfluorooctane sulfonic acid co-treated with Pectins] results in decreased expression of SDC2 mRNA (PMID 36331819)
- [perfluorooctane sulfonic acid co-treated with Cellulose] results in decreased expression of SDC4 mRNA (PMID 36331819)
- [perfluorooctane sulfonic acid co-treated with Inulin] results in decreased expression of SDC4 mRNA (PMID 36331819)
- [perfluorooctane sulfonic acid co-treated with Pectins] results in decreased expression of SDC4 mRNA (PMID 36331819)
- [perfluorooctane sulfonic acid co-treated with Cellulose] results in increased expression of SDCBP2 mRNA (PMID 36331819)
- [perfluorooctane sulfonic acid co-treated with Inulin] results in increased expression of SDCBP2 mRNA (PMID 36331819)
- [perfluorooctane sulfonic acid co-treated with Pectins] results in increased expression of SDCBP2 mRNA (PMID 36331819)
- [perfluorooctane sulfonic acid co-treated with Cellulose] results in decreased expression of SDF2L1 mRNA (PMID 36331819)
- [perfluorooctane sulfonic acid co-treated with Cellulose] results in increased expression of SDHAF1 mRNA (PMID 36331819)
- [perfluorooctane sulfonic acid co-treated with Pectins] results in increased expression of SDHAF1 mRNA (PMID 36331819)
- [perfluorooctane sulfonic acid co-treated with Pectins] results in increased expression of SDHAF3 mRNA (PMID 36331819)
- [perfluorooctane sulfonic acid co-treated with Inulin] results in increased expression of SDHAF4 mRNA (PMID 36331819)
- [perfluorooctane sulfonic acid co-treated with Pectins] results in increased expression of SDHAF4 mRNA (PMID 36331819)
- [perfluorooctane sulfonic acid co-treated with Pectins] results in increased expression of SDHB mRNA (PMID 36331819)
- [perfluorooctane sulfonic acid co-treated with Cellulose] results in increased expression of SDHC mRNA (PMID 36331819)
- [perfluorooctane sulfonic acid co-treated with Cellulose] results in decreased expression of SDHD mRNA (PMID 36331819)
- [perfluorooctane sulfonic acid co-treated with Inulin] results in increased expression of SDR42E1 mRNA (PMID 36331819)
- [perfluorooctane sulfonic acid co-treated with Cellulose] results in decreased expression of SDR9C7 mRNA (PMID 36331819)
- [perfluorooctane sulfonic acid co-treated with Inulin] results in decreased expression of SDR9C7 mRNA (PMID 36331819)
- [perfluorooctane sulfonic acid co-treated with Pectins] results in decreased expression of SDR9C7 mRNA (PMID 36331819)
- [perfluorooctane sulfonic acid co-treated with Cellulose] results in increased expression of SDS mRNA (PMID 36331819)
- [perfluorooctane sulfonic acid co-treated with Cellulose] results in decreased expression of SDSL mRNA (PMID 36331819)
- [perfluorooctane sulfonic acid co-treated with Inulin] results in decreased expression of SDSL mRNA (PMID 36331819)
- [perfluorooctane sulfonic acid co-treated with Inulin] results in increased expression of SEC11A mRNA (PMID 36331819)
- [perfluorooctane sulfonic acid co-treated with Inulin] results in increased expression of SEC14L2 mRNA (PMID 36331819)
- [perfluorooctane sulfonic acid co-treated with Cellulose] results in decreased expression of SEC14L4 mRNA (PMID 36331819)
- [perfluorooctane sulfonic acid co-treated with Cellulose] results in decreased expression of SEC16A mRNA (PMID 36331819)
- [perfluorooctane sulfonic acid co-treated with Inulin] results in decreased expression of SEC16A mRNA (PMID 36331819)
- [perfluorooctane sulfonic acid co-treated with Cellulose] results in increased expression of SEC22B mRNA (PMID 36331819)
- [perfluorooctane sulfonic acid co-treated with Cellulose] results in decreased expression of SEC22C mRNA (PMID 36331819)
- [perfluorooctane sulfonic acid co-treated with Cellulose] results in decreased expression of SEC23A mRNA (PMID 36331819)
- [perfluorooctane sulfonic acid co-treated with Inulin] results in decreased expression of SEC23A mRNA (PMID 36331819)
- [perfluorooctane sulfonic acid co-treated with Pectins] results in increased expression of SEC24A mRNA (PMID 36331819)
- [perfluorooctane sulfonic acid co-treated with Cellulose] results in decreased expression of SEC24C mRNA (PMID 36331819)
- [perfluorooctane sulfonic acid co-treated with Inulin] results in decreased expression of SEC31A mRNA (PMID 36331819)
- [perfluorooctane sulfonic acid co-treated with Inulin] results in increased expression of SEC31B mRNA (PMID 36331819)
- [perfluorooctane sulfonic acid co-treated with Cellulose] results in increased expression of SEC61B mRNA (PMID 36331819)
- [perfluorooctane sulfonic acid co-treated with Inulin] results in increased expression of SEC61B mRNA (PMID 36331819)
- [perfluorooctane sulfonic acid co-treated with Cellulose] results in decreased expression of SEC63 mRNA (PMID 36331819)
- [perfluorooctane sulfonic acid co-treated with Pectins] results in decreased expression of SEC63 mRNA (PMID 36331819)
- [perfluorooctane sulfonic acid co-treated with Cellulose] results in decreased expression of SECISBP2 mRNA (PMID 36331819)
- [perfluorooctane sulfonic acid co-treated with Pectins] results in decreased expression of SECISBP2 mRNA (PMID 36331819)
- [perfluorooctane sulfonic acid co-treated with Inulin] results in increased expression of SECISBP2L mRNA (PMID 36331819)
- [perfluorooctane sulfonic acid co-treated with Pectins] results in increased expression of SECISBP2L mRNA (PMID 36331819)
- [perfluorooctane sulfonic acid co-treated with Inulin] results in decreased expression of SECTM1A mRNA (PMID 36331819)
- [perfluorooctane sulfonic acid co-treated with Cellulose] results in decreased expression of SEL1L mRNA (PMID 36331819)
- [perfluorooctane sulfonic acid co-treated with Inulin] results in decreased expression of SEL1L mRNA (PMID 36331819)
- [perfluorooctane sulfonic acid co-treated with Pectins] results in decreased expression of SEL1L mRNA (PMID 36331819)
- [perfluorooctane sulfonic acid co-treated with Cellulose] results in decreased expression of SEL1L3 mRNA (PMID 36331819)
- [perfluorooctane sulfonic acid co-treated with Inulin] results in decreased expression of SEL1L3 mRNA (PMID 36331819)
- [perfluorooctane sulfonic acid co-treated with Pectins] results in decreased expression of SEL1L3 mRNA (PMID 36331819)
- [perfluorooctane sulfonic acid co-treated with Cellulose] results in increased expression of SELENBP1 mRNA (PMID 36331819)
- [perfluorooctane sulfonic acid co-treated with Inulin] results in increased expression of SELENBP1 mRNA (PMID 36331819)
- [perfluorooctane sulfonic acid co-treated with Pectins] results in increased expression of SELENBP1 mRNA (PMID 36331819)
- [perfluorooctane sulfonic acid co-treated with Cellulose] results in decreased expression of SELENBP2 mRNA (PMID 36331819)
- [perfluorooctane sulfonic acid co-treated with Pectins] results in decreased expression of SELENBP2 mRNA (PMID 36331819)
- [perfluorooctane sulfonic acid co-treated with Inulin] results in increased expression of SELENOF mRNA (PMID 36331819)
- [perfluorooctane sulfonic acid co-treated with Cellulose] results in decreased expression of SELENOI mRNA (PMID 36331819)
- [perfluorooctane sulfonic acid co-treated with Inulin] results in decreased expression of SEMA3G mRNA (PMID 36331819)
- [perfluorooctane sulfonic acid co-treated with Inulin] results in increased expression of SEMA4G mRNA (PMID 36331819)
- [perfluorooctane sulfonic acid co-treated with Inulin] results in decreased expression of SEMA5A mRNA (PMID 36331819)
- [perfluorooctane sulfonic acid co-treated with Inulin] results in increased expression of SEMA5B mRNA (PMID 36331819)
- [perfluorooctane sulfonic acid co-treated with Cellulose] results in decreased expression of SENP2 mRNA (PMID 36331819)
- [perfluorooctane sulfonic acid co-treated with Cellulose] results in decreased expression of SEPSECS mRNA (PMID 36331819)
- [perfluorooctane sulfonic acid co-treated with Inulin] results in decreased expression of SEPTIN4 mRNA (PMID 36331819)
- [perfluorooctane sulfonic acid co-treated with Inulin] results in decreased expression of SEPTIN5 mRNA (PMID 36331819)
- [perfluorooctane sulfonic acid co-treated with Pectins] results in increased expression of SERF1 mRNA (PMID 36331819)
- [perfluorooctane sulfonic acid co-treated with Pectins] results in increased expression of SERF2 mRNA (PMID 36331819)
- [perfluorooctane sulfonic acid co-treated with Cellulose] results in increased expression of SERINC2 mRNA (PMID 36331819)
- [perfluorooctane sulfonic acid co-treated with Inulin] results in increased expression of SERINC2 mRNA (PMID 36331819)
- [perfluorooctane sulfonic acid co-treated with Pectins] results in increased expression of SERINC2 mRNA (PMID 36331819)
- [perfluorooctane sulfonic acid co-treated with Cellulose] results in decreased expression of SERINC3 mRNA (PMID 36331819)
- [perfluorooctane sulfonic acid co-treated with Cellulose] results in decreased expression of SERPINA10 mRNA (PMID 36331819)
- [perfluorooctane sulfonic acid co-treated with Inulin] results in decreased expression of SERPINA10 mRNA (PMID 36331819)
- [perfluorooctane sulfonic acid co-treated with Cellulose] results in decreased expression of SERPINA11 mRNA (PMID 36331819)
- [perfluorooctane sulfonic acid co-treated with Inulin] results in decreased expression of SERPINA11 mRNA (PMID 36331819)
- [perfluorooctane sulfonic acid co-treated with Pectins] results in decreased expression of SERPINA11 mRNA (PMID 36331819)
- [perfluorooctane sulfonic acid co-treated with Cellulose] results in decreased expression of SERPINA12 mRNA (PMID 36331819)
- [perfluorooctane sulfonic acid co-treated with Inulin] results in decreased expression of SERPINA12 mRNA (PMID 36331819)
- [perfluorooctane sulfonic acid co-treated with Pectins] results in decreased expression of SERPINA12 mRNA (PMID 36331819)
- [perfluorooctane sulfonic acid co-treated with Cellulose] results in decreased expression of SERPINA1A mRNA (PMID 36331819)
- [perfluorooctane sulfonic acid co-treated with Pectins] results in decreased expression of SERPINA1A mRNA (PMID 36331819)
- [perfluorooctane sulfonic acid co-treated with Cellulose] results in decreased expression of SERPINA1C mRNA (PMID 36331819)
- [perfluorooctane sulfonic acid co-treated with Pectins] results in decreased expression of SERPINA1C mRNA (PMID 36331819)
- [perfluorooctane sulfonic acid co-treated with Cellulose] results in decreased expression of SERPINA1D mRNA (PMID 36331819)
- [perfluorooctane sulfonic acid co-treated with Pectins] results in decreased expression of SERPINA1D mRNA (PMID 36331819)
- [perfluorooctane sulfonic acid co-treated with Cellulose] results in decreased expression of SERPINA1E mRNA (PMID 36331819)
- [perfluorooctane sulfonic acid co-treated with Inulin] results in decreased expression of SERPINA1E mRNA (PMID 36331819)
- [perfluorooctane sulfonic acid co-treated with Pectins] results in decreased expression of SERPINA1E mRNA (PMID 36331819)
- [perfluorooctane sulfonic acid co-treated with Cellulose] results in decreased expression of SERPINA3K mRNA (PMID 36331819)
- [perfluorooctane sulfonic acid co-treated with Inulin] results in decreased expression of SERPINA3K mRNA (PMID 36331819)
- [perfluorooctane sulfonic acid co-treated with Pectins] results in decreased expression of SERPINA3K mRNA (PMID 36331819)
- [perfluorooctane sulfonic acid co-treated with Cellulose] results in decreased expression of SERPINA3M mRNA (PMID 36331819)
- [perfluorooctane sulfonic acid co-treated with Cellulose] results in decreased expression of SERPINA3N mRNA (PMID 36331819)
- [perfluorooctane sulfonic acid co-treated with Inulin] results in decreased expression of SERPINA3N mRNA (PMID 36331819)
- [perfluorooctane sulfonic acid co-treated with Pectins] results in decreased expression of SERPINA3N mRNA (PMID 36331819)
- [perfluorooctane sulfonic acid co-treated with Cellulose] results in decreased expression of SERPINA4-PS1 mRNA (PMID 36331819)
- [perfluorooctane sulfonic acid co-treated with Pectins] results in decreased expression of SERPINA4-PS1 mRNA (PMID 36331819)
- [perfluorooctane sulfonic acid co-treated with Cellulose] results in decreased expression of SERPINA5 mRNA (PMID 36331819)
- [perfluorooctane sulfonic acid co-treated with Cellulose] results in increased expression of SERPINA6 mRNA (PMID 36331819)
- [perfluorooctane sulfonic acid co-treated with Pectins] results in increased expression of SERPINA7 mRNA (PMID 36331819)
- [perfluorooctane sulfonic acid co-treated with Cellulose] results in decreased expression of SERPINA9 mRNA (PMID 36331819)
- [perfluorooctane sulfonic acid co-treated with Pectins] results in decreased expression of SERPINA9 mRNA (PMID 36331819)
- [perfluorooctane sulfonic acid co-treated with Cellulose] results in increased expression of SERPINB1A mRNA (PMID 36331819)
- [perfluorooctane sulfonic acid co-treated with Inulin] results in increased expression of SERPINB1A mRNA (PMID 36331819)
- [perfluorooctane sulfonic acid co-treated with Pectins] results in increased expression of SERPINB1A mRNA (PMID 36331819)
- [perfluorooctane sulfonic acid co-treated with Cellulose] results in increased expression of SERPINB1C mRNA (PMID 36331819)
- [perfluorooctane sulfonic acid co-treated with Inulin] results in increased expression of SERPINB1C mRNA (PMID 36331819)
- [perfluorooctane sulfonic acid co-treated with Pectins] results in increased expression of SERPINB1C mRNA (PMID 36331819)
- [perfluorooctane sulfonic acid co-treated with Cellulose] results in increased expression of SERPINB6A mRNA (PMID 36331819)
- [perfluorooctane sulfonic acid co-treated with Pectins] results in increased expression of SERPINB6A mRNA (PMID 36331819)
- [perfluorooctane sulfonic acid co-treated with Cellulose] results in increased expression of SERPINB6B mRNA (PMID 36331819)
- [perfluorooctane sulfonic acid co-treated with Inulin] results in increased expression of SERPINB6B mRNA (PMID 36331819)
- [perfluorooctane sulfonic acid co-treated with Pectins] results in increased expression of SERPINB6B mRNA (PMID 36331819)
- [perfluorooctane sulfonic acid co-treated with 3,4,5,3',4'-pentachlorobiphenyl] results in increased expression of SERPINE1 mRNA (PMID 33096110)
- [perfluorooctane sulfonic acid co-treated with 3,4,5,3',4'-pentachlorobiphenyl] results in increased expression of SERPINE1 protein (PMID 33096110)
- [perfluorooctane sulfonic acid co-treated with Pectins] results in increased expression of SERPINE1 mRNA (PMID 36331819)
- [perfluorooctane sulfonic acid co-treated with Cellulose] results in decreased expression of SERPINE2 mRNA (PMID 36331819)
- [perfluorooctane sulfonic acid co-treated with Inulin] results in increased expression of SERPINE2 mRNA (PMID 36331819)
- [perfluorooctane sulfonic acid co-treated with Cellulose] results in decreased expression of SERPINF2 mRNA (PMID 36331819)
- [perfluorooctane sulfonic acid co-treated with Cellulose] results in decreased expression of SERPING1 mRNA (PMID 36331819)
- [perfluorooctane sulfonic acid co-treated with Pectins] results in decreased expression of SERPING1 mRNA (PMID 36331819)
- [perfluorooctane sulfonic acid co-treated with Cellulose] results in decreased expression of SERTAD2 mRNA (PMID 36331819)
- [perfluorooctane sulfonic acid co-treated with Cellulose] results in decreased expression of SERTAD3 mRNA (PMID 36331819)
- [perfluorooctane sulfonic acid co-treated with Inulin] results in decreased expression of SERTM1 mRNA (PMID 36331819)
- [perfluorooctane sulfonic acid co-treated with Cellulose] results in increased expression of SESN2 mRNA (PMID 36331819)
- [perfluorooctane sulfonic acid co-treated with Cellulose] results in decreased expression of SESN3 mRNA (PMID 36331819)
- [perfluorooctane sulfonic acid co-treated with Cellulose] results in increased expression of SESTD1 mRNA (PMID 36331819)
- [perfluorooctane sulfonic acid co-treated with Pectins] results in decreased expression of SETD1A mRNA (PMID 36331819)
- [perfluorooctane sulfonic acid co-treated with Cellulose] results in decreased expression of SETD1B mRNA (PMID 36331819)
- [perfluorooctane sulfonic acid co-treated with Inulin] results in decreased expression of SETD1B mRNA (PMID 36331819)
- [perfluorooctane sulfonic acid co-treated with Cellulose] results in increased expression of SETD4 mRNA (PMID 36331819)
- [perfluorooctane sulfonic acid co-treated with Cellulose] results in increased expression of SETD6 mRNA (PMID 36331819)
- [perfluorooctane sulfonic acid co-treated with Inulin] results in increased expression of SETD6 mRNA (PMID 36331819)
- [perfluorooctane sulfonic acid co-treated with Cellulose] results in increased expression of SEZ6L2 mRNA (PMID 36331819)
- [perfluorooctane sulfonic acid co-treated with Inulin] results in decreased expression of SF1 mRNA (PMID 36331819)
- [perfluorooctane sulfonic acid co-treated with Pectins] results in decreased expression of SF1 mRNA (PMID 36331819)
- [perfluorooctane sulfonic acid co-treated with Inulin] results in decreased expression of SF3A1 mRNA (PMID 36331819)
- [perfluorooctane sulfonic acid co-treated with Pectins] results in decreased expression of SF3A1 mRNA (PMID 36331819)
- [perfluorooctane sulfonic acid co-treated with Cellulose] results in increased expression of SF3A2 mRNA (PMID 36331819)
- [perfluorooctane sulfonic acid co-treated with Inulin] results in decreased expression of SF3A3 mRNA (PMID 36331819)
- [perfluorooctane sulfonic acid co-treated with Pectins] results in decreased expression of SF3B2 mRNA (PMID 36331819)
- [perfluorooctane sulfonic acid co-treated with Inulin] results in decreased expression of SF3B3 mRNA (PMID 36331819)
- [perfluorooctane sulfonic acid co-treated with Pectins] results in decreased expression of SF3B3 mRNA (PMID 36331819)
- [perfluorooctane sulfonic acid co-treated with Pectins] results in increased expression of SFI1 mRNA (PMID 36331819)
- [perfluorooctane sulfonic acid co-treated with Cellulose] results in decreased expression of SFMBT1 mRNA (PMID 36331819)
- [perfluorooctane sulfonic acid co-treated with Inulin] results in decreased expression of SFRP1 mRNA (PMID 36331819)
- [perfluorooctane sulfonic acid co-treated with Pectins] results in increased expression of SFT2D1 mRNA (PMID 36331819)
- [perfluorooctane sulfonic acid co-treated with Inulin] results in decreased expression of SFTPD mRNA (PMID 36331819)
- [perfluorooctane sulfonic acid co-treated with Cellulose] results in increased expression of SFXN1 mRNA (PMID 36331819)
- [perfluorooctane sulfonic acid co-treated with Inulin] results in decreased expression of SFXN3 mRNA (PMID 36331819)
- [perfluorooctane sulfonic acid co-treated with Cellulose] results in increased expression of SGCB mRNA (PMID 36331819)
